MNXR100263: Glutamine transport (Na, H coupled)

Reaction: PMF [side 1] + 2 Na(+) [side 2] + L-glutamine [side 2] = PMF [side 2] + 2 Na(+) [side 1] + L-glutamine [side 1]
Mass and charge balanced. Transport between compartments.
Compounds:
- PMF (MNXM01; mnx:PMF), H, charge 1, SMILES [H+]
- Na(+) (MNXM27; chebi:29101), Na, charge 1, SMILES [Na+]
- L-glutamine (MNXM37; chebi:58359), C5H10N2O3, charge 0, SMILES NC(=O)CC[C@H]([NH3+])C(=O)[O-]

The same reaction in each source database:
- BiGG GLNtN1 (Glutamine transport (Na, H coupled)): L-Glutamine [cytosol] + 2 Sodium [cytosol] + H+ [extracellular] = H+ [cytosol] + L-Glutamine [extracellular] + 2 Sodium [extracellular]
- VMH GLNtN1: h [cytosol] + 2 Sodium [extracellular] + L-glutamine [extracellular] => h [extracellular] + 2 Sodium [cytosol] + L-glutamine [cytosol]
